# Defensin beta-1
KEGG compound C16059

Properties:
  Sequence: Asp His Tyr Asn Cys Val Ser Ser Gly Gly Gln Cys Leu Tyr Ser Ala Cys Pro Ile Phe Thr Lys Ile Gln Gly Thr Cys Tyr Arg Gly Lys Ala Lys Cys Cys Lys (Disulfide bridge: 5-34; 12-27; 17-35)
  Type: Peptide
  Organism: Homo sapiens

Pathways:
  Cationic antimicrobial peptide (CAMP) resistance (map01503)

Classification:
  Bioactive peptides > Others > Microbicidal and cytotoxic peptide

Cross-references:
  PubChem: 47205369
  ChEBI: 80281
  NIKKAJI: J2.797.080J
